Glycolysis in Syntrophus aciditrophicus (strain SB)

Class: Carbohydrate degradation

Sub-pathway: D-glyceraldehyde 3-phosphate and glycerone phosphate from D-glucose
Step 2 of 4: Glucose-6-phosphate isomerase, gene pgi (SYNAS_07620), UniProt Q2LRD0, EC 5.3.1.9
  alpha-D-glucose 6-phosphate = beta-D-fructose 6-phosphate [RHEA:11816]
  Location: Cytoplasm
  Function: Catalyzes the reversible isomerization of glucose-6-phosphate to fructose-6-phosphate.
  Evidence for the pathway: by sequence model

Sub-pathway: pyruvate from D-glyceraldehyde 3-phosphate
Step 4 of 5: Enolase, gene eno (SYNAS_06680), UniProt Q2LR33, EC 4.2.1.11
  (2R)-2-phosphoglycerate = phosphoenolpyruvate + H2O [RHEA:10164]
  Cofactors: Mg(2+)
  Location: Cytoplasm. Secreted. Cell surface
  Function: Catalyzes the reversible conversion of 2-phosphoglycerate (2-PG) into phosphoenolpyruvate (PEP). It is essential for the degradation of carbohydrates via glycolysis.
  Evidence for the pathway: by sequence model
